EC 1.14.20 (BRENDA)
BRENDA pathways: (5R)-carbapenem carboxylate biosynthesis
MetaCyc pathways: (5R)-carbapenem carboxylate biosynthesis; anditomin biosynthesis; anthocyanin biosynthesis (delphinidin 3-O-glucoside); apigeninidin 5-O-glucoside biosynthesis; fusicoccin A biosynthesis; gibberellin biosynthesis I (non C-3, non C-13 hydroxylation); gibberellin biosynthesis II (early C-3 hydroxylation); gibberellin biosynthesis III (early C-13 hydroxylation); gibberellin inactivation I (2beta-hydroxylation); hygromycin B biosynthesis; luteolinidin 5-O-glucoside biosynthesis; neopentalenoketolactone and pentalenate biosynthesis; stipitatate biosynthesis
KEGG pathways: Biosynthesis of secondary metabolites; Diterpenoid biosynthesis; Flavonoid biosynthesis